Pathway: L-ascorbate degradation
Organism: Escherichia coli O1:K1 / APEC

Class: Cofactor degradation

Sub-pathway: D-xylulose 5-phosphate from L-ascorbate
Step 3 of 4: L-ribulose-5-phosphate 3-epimerase UlaE, gene ulaE (Ecok1_42480), UniProt A1AJA2, EC 5.1.3.22
  L-ribulose 5-phosphate = L-xylulose 5-phosphate [RHEA:18497]
  Evidence for the pathway: by sequence model
Step 4 of 4: L-ribulose-5-phosphate 4-epimerase UlaF, gene ulaF (Ecok1_42490), UniProt A1AJA3, EC 5.1.3.4
  L-ribulose 5-phosphate = D-xylulose 5-phosphate [RHEA:22368]
  Cofactors: Zn(2+)
  Function: Catalyzes the isomerization of L-ribulose 5-phosphate to D-xylulose 5-phosphate. Is involved in the anaerobic L-ascorbate utilization.
  Evidence for the pathway: by sequence model
